MNXR168325: sulfur carrier protein ThiS adenylyltransferase

Reaction: [ThiS sulfur-carrier protein]-C-terminal Gly-Gly + ATP = [ThiS sulfur-carrier protein]-C-terminal Gly-Gly-AMP + diphosphate
Not balanced or not checked.
EC numbers: 2.7.7.73 (sulfur carrier protein ThiS adenylyltransferase)

The same reaction in each source database:
- Rhea 43344: [ThiS sulfur-carrier protein]-C-terminal Gly-Gly + ATP + H(+) = [ThiS sulfur-carrier protein]-C-terminal Gly-Gly-AMP + diphosphate
